Candidate Homo sapiens genes, from OCR of the figure and alias matching: ULK1, ATG13, ATG101, ULK2, ATG9A, WIPI1, WIPI2, UVRAG, ATG3, ATG4B, ATG12, ATG7, ATG10, ATG5, GABARAP, NBR1

Caption: Integrated molecular machinery and regulatory pathways of autophagyThe autophagy pathway proceeds through four major stages orchestrated by five core protein complexes with their associated regulatory mechanisms.(A) Initiation: the ULK1 initiation complex (ULK1/2, ATG13, FIP200, and ATG101) responds to stress signals through mTOR inhibition and AMPK activation, initiating autophagosome formation at the phagophore assembly site.(B) Nucleation-elongation-maturation: the PI3K nucleation complex (beclin 1, VPS34, VPS15, and ATG14L) generates PI3P for vesicle nucleation, while the ATG9 trafficking system (ATG9A, WIPI1/2, and ATG2) delivers membranes for phagophore expansion. During this stage, cytoplasmic contents and organelles are sequestered within the growing isolation membrane.(C) Fusion: the ATG12 conjugation system (ATG12-ATG5-ATG16L complex formed through ATG7 and ATG10 activity) acts as an E3-like enzyme facilitating autophagosome-lysosome docking and fusion (forming the autophagolysosome, the initial fusion product).(D) Degradation: the LC3 conjugation system (LC3/GABARAP proteins processed by ATG4B and conjugated to PE via ATG7 and ATG3) enables cargo recognition and degradation within the autolysosome (the mature, acidified degradative compartment). Each complex panel includes detailed components, primary functions, and key regulatory mechanisms, providing a comprehensive reference for understanding autophagy regulation.Abbreviations: AMPK, AMP-activated protein kinase; ATG, autophagy-related; Bcl-2, B-cell lymphoma 2; FIP200, FAK family kinase-interacting protein of 200 kDa; GABARAP, GABA type A receptor-associated protein; LC3, microtubule-associated protein 1 light chain 3; mTOR, mechanistic target of rapamycin; PAS, pre-autophagosomal structure; PE, phosphatidylethanolamine; PI3P, phosphatidylinositol 3-phosphate; TGN, trans-Golgi network; ULK1/2, unc-51-like kinase 1/2; VPS, vacuolar protein sorting; WIPI, WD repeat domain phosphoinositide-interacting protein
Paper: Targeting autophagy in dysfunctional tumor vasculature. Qian Lin, et al. iScience. 2025 Dec 19;28(12). PMC12718167, F1
Pathway figure: Integrated molecular machinery and regulatory pathways of autophagyThe autophagy pathway proceeds through four major stages orchestrated by five core protein complexes with their associated regulatory mechanisms
